Reaction: palmitate:holo-[(hydroxy)phthioceranic acid synthase] ligase
KEGG reaction R12397

Equation
(Palmitoyl)adenylate + Peptidyl-carrier protein <=> AMP + Palmitoyl-[(hydroxy)phthioceranic acid synthase]

Compounds
AMP (C00020, C10H14N5O7P)
Peptidyl-carrier protein (C21097, HSR)
Palmitoyl-[(hydroxy)phthioceranic acid synthase] (C22124, C20H36N2O3SR2)
(Palmitoyl)adenylate (C22135, C26H44N5O8P)

Enzymes
long-chain fatty acid adenylase/transferase FadD23 (EC 6.2.1.57)

Comment
the second step of two-step reaction (see R12398, R12396+R12397)

Cross-references
RHEA: 59175
